# lactose galactohydrolase
KEGG reaction R01100

## Equation
Lactose + H2O <=> D-Glucose + beta-D-Galactose

## Compounds
  H2O (C00001, H2O)
  D-Glucose (C00031, C6H12O6)
  Lactose (C00243, C12H22O11)
  beta-D-Galactose (C00962, C6H12O6)

## Substrate-product pairs
  D-Glucose / Lactose (RC00049)
  Lactose / beta-D-Galactose (RC00049)

## Enzymes
  lactase (EC 3.2.1.108)
  beta-galactosidase (EC 3.2.1.23)

## Comment
  Same as: R06114

## Cross-references
  RHEA: 10079 28662
